sulfane dehydrogenase subunit SoxC
KEGG ortholog K17225
Symbol: soxC

Reactions catalysed:
  Thiosulfate + 5 H2O + 8 Ferricytochrome c <=> 2 Sulfate + 8 Ferrocytochrome c + 10 H+ (R10151)

Pathways:
  Sulfur metabolism (map00920)
  Metabolic pathways (map01100)
  Microbial metabolism in diverse environments (map01120)
  Sulfur cycle (map01320)

Modules:
  Sulfur oxidation, SOX system, thiosulfate => sulfate (M00595)

Cross-references:
  COG: COG2041

References:
  Zander U et al. Structural basis for the oxidation of protein-bound sulfur by the sulfur cycle molybdohemo-enzyme sulfane dehydrogenase SoxCD. J Biol Chem 286:8349-60 (2011) doi:10.1074/jbc.M110.193631
